SynGO synapse annotation of Cpeb1
Organism: Rattus norvegicus
Type: Gene Ontology causal activity model
Rationale: Fig.3: "CPEB Localizes to Synapses in Hippocampal Neurons In Vitro" - "CPEB immunoreactivity displays a similar distribution to that of synapses on this neuron. A higher magnification of a dendrite taken from two different neurons demonstrates CPEB colocalization with synapses (arrows). Some synapses have little or no CPEB colocalization (small arrowheads)." - "CPEB is enriched in the postsynaptic density". Experimental description: - "Low-density cultures of rat hippocampal neurons were made as previously described..." - "Postsynaptic density fractions were prepared from adult rat brain ..." Note: The paper just mentions 'CPEB'. Based on blast analysis of the qPCR primer sequence 'TCAAGCCTTCGCATTTCCCCTCC' I could conclude that the authors studied CPEB-1.
Gene products: Cpeb1

Annotated activities:
1. activity of Cpeb1 [PMID 9856468]
   occurs in: postsynaptic density (part of glutamatergic synapse (part of hippocampal formation)) [PMID 9856468]